Biosynthetic pathway for ectoine and hydroxyectoine
Biosynthesis of the Stress-Protectant and Chemical Chaperon Ectoine: Biochemistry of the Transaminase EctB. Alexandra A. Richter, et al. Front Microbiol. 2019;10:2811. PMC6915088, F1

Biosynthetic pathway for ectoine and hydroxyectoine. The data specifying the activities of the ectoine (EctABC) and hydroxyectoine (EctD) biosynthetic enzymes were compiled from the literature (; ; ; ; ; ). EctB catalyzes the first step of ectoine biosynthesis; it mediates the PLP-dependent reversible conversion of L-aspartate-β-semialdehyde and L-glutamate into 2-oxoglutarate and L-2,4-diaminobutyrate (DAB) (black arrow). The red arrow indicates the “reverse reaction” of the EctB enzyme (red), which is also dependent on the cofactor PLP (yellow), and which was used in this study to assess the biochemical activities of the (Pl)EctB aminotransferase.

Automatic matches of the figure's words to Homo sapiens gene names (unchecked): PLP1
